RAD1: pathway-derived functional interactions
Reactome functional interaction network. Organism: Homo sapiens.

RAD1 acts on [activation, same complex, shared input] NBN.
RAD1 acts on [activation, same reaction] TREX2.
RAD1 acts on [activation] FAAP100, FANCA, FANCB, FANCC, FANCD2, FANCE, FANCF, FANCG, FANCI, FANCL, HES1, MCM2, MDM2, UBE2T.
RAD1 acts on [catalysis] TP53.
RAD1 acts on and is acted on by [activation, same complex, shared input] ATR.
RAD1 acts on and is acted on by [activation] CDK4.
RAD1 is acted on by [activation] YWHAZ.
RAD1 is acted on by [catalysis, same complex, shared input] RAD17, RFC2, RFC3, RFC4, RFC5, RPA1, RPA2, RPA3.
RAD1 is acted on by [catalysis] ERCC1, ERCC4.
RAD1 is acted on by [expression control] MYC, TAF1.
RAD1 is functionally linked, without direction, to [same complex, shared input] ATM, ATRIP, BARD1, BLM, BRCA1, BRIP1, CDC6, CEP164, CHEK1, CLSPN, DKC1, DNA2, EXO1, HSP90AA1, KAT5, MRE11, PTGES3, RAD50, RAD51, RAD52, RBBP8, RHNO1, RMI1, RMI2, SMARCAL1, TERT, TIMELESS, TIPIN, TOP3A, TOPBP1, WRN.
RAD1 is functionally linked, without direction, to [same complex] HUS1, RAD9A, RAD9B.
RAD1 is functionally linked, without direction, to [shared input] BRCA2, SEM1.